Relations of Homo sapiens EIF4A3 in PhosphoSitePlus, through Pathway Commons

EIF4A3 has its phosphorylation controlled by CDK1 [PMID 18220336, 18669648, 18847512, 19276368, 19651622, 20068231 and 18 more]; CDK2 [PMID 18220336, 18669648, 18847512, 19276368, 19651622, 20068231 and 18 more].